MNXR204852: reaction in the MetaNetX namespace

Reaction: PMF [side 1] + fluvstatin-glucuronide [side 1] = PMF [side 2] + fluvstatin-glucuronide [side 2]
Mass and charge balanced. Transport between compartments.
Compounds:
- PMF (MNXM01; mnx:PMF), H, charge 1, SMILES [H+]
- fluvstatin-glucuronide (MNXM1582453; vmhM:fvsgluc), C30H32FNNaO10, charge -1, SMILES CC(C)N1C2=CC=CC=C2C(C2=CC=C(F)C=C2)=C1/C=C/C(O)CC(CC(=O)[O-])OC1OC(C(=O)[O-])C(O)C(O)C1O.[Na+]

The same reaction in each source database:
- VMH FVSGLUCt2: h [extracellular] + fluvstatin-glucuronide [extracellular] => h [cytosol] + fluvstatin-glucuronide [cytosol]
- VMH FVSGLUCt2pp: h [periplasm] + fluvstatin-glucuronide [periplasm] => h [cytosol] + fluvstatin-glucuronide [cytosol]
